MetaCyc pathway: urea degradation II

1 reaction in ModelSEED biochemistry, ordered through shared intermediates.

1. rxn00101 | Urea amidohydrolase | H2O + 2 H+ + Urea => CO2 + 2 NH3 | EC 3.5.1.5; dG'0 -5.8 +/- 1.0 kcal/mol (Group contribution)

Classes: Urea Degradation; Allantoin Degradation; Amine and Polyamine Degradation; Degradation/Utilization/Assimilation

Contained in: superpathway of allantoin degradation in plants